# two-component system, NarL family, sensor histidine kinase UhpB
KEGG ortholog K07675
Symbol: uhpB
EC: 2.7.13.3

Pathways:
* Two-component system (map02020)

Functional classification:
* KEGG Orthology (KO) > Brite Hierarchies > Protein families: metabolism > Protein kinases
* KEGG Orthology (KO) > Brite Hierarchies > Protein families: signaling and cellular processes > Two-component system
* Enzymes > 2. Transferases > 2.7  Transferring phosphorus-containing groups > 2.7.13  Protein-histidine kinases > 2.7.13.3  histidine kinase
* Protein kinases > Histidine kinases > NarL family
* Two-component system > NarL family > UhpB-UhpA (hexose phosphates uptake)

Genes in model organisms:
* Escherichia coli K-12 MG1655: uhpB

Cross-references:
* COG: COG3851
* GO: 0000155

References:
* Wright JS 3rd and Kadner RJ. The phosphoryl transfer domain of UhpB interacts with the response regulator UhpA. J Bacteriol 183:3149-59 (2001) doi:10.1128/JB.183.10.3149-3159.2001
